Sesquiterpene biosynthesis: steps and enzymes across species

Class: Sesquiterpene biosynthesis. Curated in 16 organisms.

Members:
- Short-chain dehydrogenase/reductase prx1 (EC 1.1.99.-), 3 proteins
- FAD-dependent monooxygenase prx3 (EC 1.-.-.-), 3 proteins
- Short-chain dehydrogenase/reductase prx4 (EC 1.1.99.-), 3 proteins
- Alpha-humulene synthase (EC 4.2.3.104), 2 proteins: (2E,6E)-farnesyl diphosphate = alpha-humulene + diphosphate
- Cytochrome P450 monooxygenase BipB (EC 1.-.-.-), 2 proteins
- Terpene synthase BipA (EC 4.2.3.-), 2 proteins
- Longifolene synthase (EC 4.2.3.58), 2 proteins: (2E,6E)-farnesyl diphosphate = longifolene + diphosphate
- Alcohol dehydrogenase 1 (EC 1.1.1.-), 1 protein: (+)-artemisinic alcohol + NAD(+) = (+)-artemisinic aldehyde + NADH + H(+)
- Aldehyde dehydrogenase 1 (EC 1.2.1.-), 1 protein: (+)-artemisinic aldehyde + NADP(+) + H2O = (+)-artemisinate + NADPH + 2 H(+); (11R)-dihydroartemisinic aldehyde + NADP(+) + H2O = (11R)-dihydroartemisinate + NADPH + 2 H(+); (11R)-dihydroartemisinic aldehyde + NAD(+) + H2O = (11R)-dihydroartemisinate + NADH + 2 H(+); octanal + NADP(+) + H2O = octanoate + NADPH + 2 H(+); (E)-non-2-enal + NADP(+) + H2O = (E)-non-2-enoate + NADPH + 2 H(+)
- Amorpha-4,11-diene synthase (EC 4.2.3.24), 1 protein: (2E,6E)-farnesyl diphosphate = (+)-amorpha-4,11-diene + diphosphate
- Amorpha-4,11-diene 12-monooxygenase (EC 1.14.14.114), 1 protein: (+)-amorpha-4,11-diene + 3 reduced [NADPH--hemoprotein reductase] + 3 O2 = (+)-artemisinate + 3 oxidized [NADPH--hemoprotein reductase] + 4 H2O + 4 H(+)
- Artemisinic aldehyde Delta(11(13)) reductase (EC 1.3.1.92), 1 protein: (11R)-dihydroartemisinic aldehyde + NADP(+) = (+)-artemisinic aldehyde + NADPH + H(+)
- Farnesyl pyrophosphate synthase (EC 2.5.1.10, 2.5.1.1), 1 protein: isopentenyl diphosphate + dimethylallyl diphosphate = (2E)-geranyl diphosphate + diphosphate; isopentenyl diphosphate + (2E)-geranyl diphosphate = (2E,6E)-farnesyl diphosphate + diphosphate
- Alpha-longipinene synthase (EC 4.2.3.80), 1 protein: (2E,6E)-farnesyl diphosphate = alpha-longipinene + diphosphate
- Cytochrome P450 monooxygenase 521A1 (EC 1.14.-.-), 1 protein: discoidol + reduced [NADPH--hemoprotein reductase] + O2 = discodiene + acetone + oxidized [NADPH--hemoprotein reductase] + 2 H2O + H(+)
- Terpene synthase 8 (EC 4.2.3.-), 1 protein: (2E,6E)-farnesyl diphosphate + H2O = discoidol + diphosphate
- Farnesoic acid carboxyl-O-methyltransferase (EC 2.1.1.325), 1 protein: (2E,6E)-farnesoate + S-adenosyl-L-methionine = methyl (2E,6E)-farnesoate + S-adenosyl-L-homocysteine; juvenile hormone III carboxylate + S-adenosyl-L-methionine = juvenile hormone III + S-adenosyl-L-homocysteine
- (E,E)-alpha-farnesene synthase (EC 4.2.3.46, 4.2.3.106), 1 protein: (2E,6E)-farnesyl diphosphate = (3E,6E)-alpha-farnesene + diphosphate; (2E)-geranyl diphosphate = (E)-beta-ocimene + diphosphate
- Terpene cyclase 4 (EC 4.2.3.-), 1 protein: (2E,6E)-farnesyl diphosphate + H2O = koraiol + diphosphate
- Terpene cyclase 6 (EC 4.2.3.-), 1 protein: (2E,6E)-farnesyl diphosphate + H2O = (-)-alpha-acorenol + diphosphate
- Farnesyl pyrophosphate synthase 1 (EC 2.5.1.10, 2.5.1.1), 1 protein: isopentenyl diphosphate + dimethylallyl diphosphate = (2E)-geranyl diphosphate + diphosphate; isopentenyl diphosphate + (2E)-geranyl diphosphate = (2E,6E)-farnesyl diphosphate + diphosphate
- Farnesyl pyrophosphate synthase 2 (EC 2.5.1.10, 2.5.1.1), 1 protein: isopentenyl diphosphate + dimethylallyl diphosphate = (2E)-geranyl diphosphate + diphosphate; isopentenyl diphosphate + (2E)-geranyl diphosphate = (2E,6E)-farnesyl diphosphate + diphosphate
- Cytochrome P450 monooxygenase ORF11 (EC 1.-.-.-), 1 protein
- Cytochrome P450 monooxygenase ORF5 (EC 1.-.-.-), 1 protein
- Cytochrome P450 monooxygenase ORF6 (EC 1.-.-.-), 1 protein
- PR-toxin biosynthesis cluster protein 7, 1 protein
- Eremophilane O-acetyltransferase ORF8 (EC 2.3.1.-), 1 protein
- Cytochrome P450 monooxygenase ORF9 (EC 1.-.-.-), 1 protein
- Eremophilane O-acetyltransferase prx11 (EC 2.3.1.-), 1 protein
- Short-chain dehydrogenase/reductase prx6 (EC 1.1.99.-), 1 protein
- Short-chain dehydrogenase/reductase prx7 (EC 1.1.99.-), 1 protein
- Cytochrome P450 monooxygenase prx8 (EC 1.-.-.-), 1 protein
- Cytochrome P450 monooxygenase prx9 (EC 1.-.-.-), 1 protein
- Terpene cyclase 6 (EC 4.2.3.-, 4.2.3.104, 4.2.3.137, 4.2.3.157, 4.2.3.182, 4.2.3.57), 1 protein: (2E,6E)-farnesyl diphosphate + H2O = trichobrasilenol + diphosphate; (2E,6E)-farnesyl diphosphate = alpha-humulene + diphosphate; (2E,6E)-farnesyl diphosphate = (-)-(E)-beta-caryophyllene + diphosphate; (2E,6E)-farnesyl diphosphate = (E)-2-epi-beta-caryophyllene + diphosphate; (2E,6E)-farnesyl diphosphate + H2O = (+)-isoafricanol + diphosphate; (2E,6E)-farnesyl diphosphate + H2O = (+)-(2S,3R,9R)-pristinol + diphosphate; (2E,6E)-farnesyl diphosphate = african-3-ene + diphosphate; (2E,6E)-farnesyl diphosphate = african-1-ene + diphosphate
